iB21_1397: Transport
Organism: Escherichia coli BL21(DE3)
15 reactions and 14 genes.

reaction | equation | compartment | EC | gene rule | PMID
Octadecenoate transport via proton symport | H+ [periplasm] + Octadecenoate (n-C18:1) [periplasm] -> H+ [cytosol] + Octadecenoate (n-C18:1) [cytosol] | several | - | vacJ [B21_02233] | -
Glycine betaine transport via proton symport (periplasm) | Glycine betaine [periplasm] + H+ [periplasm] <-> Glycine betaine [cytosol] + H+ [cytosol] | several | - | proP [B21_03943] | -
Hexadecanoate transport via proton symport | H+ [periplasm] + Hexadecanoate (n-C16:0) [periplasm] -> H+ [cytosol] + Hexadecanoate (n-C16:0) [cytosol] | several | - | fadL [B21_02229] | -
Tetradecanoate transport via proton symport | H+ [periplasm] + Tetradecanoate (n-C14:0) [periplasm] -> H+ [cytosol] + Tetradecanoate (n-C14:0) [cytosol] | several | - | yfdC [B21_02234] | -
Dodecanoate transport via proton symport | Dodecanoate (n-C12:0) [periplasm] + H+ [periplasm] -> Dodecanoate (n-C12:0) [cytosol] + H+ [cytosol] | several | - | yfdC [B21_02234] | -
1-deoxy-d-xyluose transport | 1-deoxy-D-xylulose [extracellular space] <-> 1-deoxy-D-xylulose [periplasm] | several | - | phoE [B21_00241] or ompN [B21_01360] or ompC | -
Chitobiose transport via PTS | Chitobiose [periplasm] + Phosphoenolpyruvate [cytosol] -> Chitobiose-6-phosphate [cytosol] + Pyruvate [cytosol] | several | - | chbA [B21_01693] and chbB [B21_01695] and chbC [B21_01694] and ptsH [B21_02276] and ptsI [B21_02277] | - Closed in the default model.
Myo-inositol transport | H+ [periplasm] + Myo-Inositol [periplasm] -> H+ [cytosol] + Myo-Inositol [cytosol] | several | - | - | -
Inositol transport in via proton symport | H+ [extracellular space] + Myo-Inositol [extracellular space] <-> H+ [cytosol] + Myo-Inositol [cytosol] | several | - | - | -
Tricarballylate transport into periplasm | Tricarballylate [extracellular space] -> Tricarballylate [periplasm] | several | - | - | -
Nicotinamide riboside transport | N Ribosylnicotinamide [periplasm] -> N Ribosylnicotinamide [cytosol] | several | - | pnuC [B21_00693] | -
Octadecanoate transport via proton symport | H+ [periplasm] + Octadecanoate (n-C18:0) [periplasm] -> H+ [cytosol] + Octadecanoate (n-C18:0) [cytosol] | several | - | vacJ [B21_02233] | -
L-gulonate transport | L-gulonate [extracellular space] <-> L-gulonate [periplasm] | several | - | phoE [B21_00241] or ompN [B21_01360] or ompC | -
L-leucine transport in via sodium symport | L-Leucine [periplasm] + Sodium [periplasm] <-> L-Leucine [cytosol] + Sodium [cytosol] | several | - | brnQ [B21_00353] | -
4-hydroxy-L-threonine transport | 4-Hydroxy-L-threonine [extracellular space] <-> 4-Hydroxy-L-threonine [periplasm] | several | - | phoE [B21_00241] or ompN [B21_01360] or ompC | -